Level of organisation: Molecular
Cell type: hepatocyte
Component: process peroxisome proliferator activated receptor signaling pathway (GO:0035357), object peroxisome proliferator-activated receptor alpha (PR:000013056), action decreased
Upstream events: Activation, LXR
Downstream events: Inhibition, Mitochondrial fatty acid beta-oxidation

Name: Inhibition, PPAR alpha
Key event 468, AOP-Wiki

Part of:
- NR1I3 (CAR) suppression leading to hepatic steatosis (AOP 58, as molecular initiating event)